pseudomycoicidin biosynthetic gene cluster from Bacillus pseudomycoides DSM 12442 (MIBiG BGC0001210)

Organism: Bacillus pseudomycoides DSM 12442 (NCBI taxon 527000)
Biosynthetic class: ribosomal, RiPP
Locus: CM000745.1, positions 4366121-4375355
Annotation: completeness unknown, quality questionable.

Compounds
- pseudomycoicidin: bioactivity: antibacterial

Genes, in cluster order
- bpmyx0001_45510 (EEM14533.1): ABC transporter, ATP-binding protein. predicted role: transport
- bpmyx0001_45500 (EEM14532.1): hypothetical protein
- bpmyx0001_45490 (EEM14531.1): hypothetical protein
- bpmyx0001_45480 (EEM14530.1): hypothetical protein. predicted role: transport; domains Peptidase_C39
- bpmyx0001_45470 (EEM14529.1): hypothetical protein. predicted role: biosynthetic; domains DUF4135, LANC_like
- bpmyx0001_45460 (EEM14528.1): Lantibiotic mersacidin. predicted role: biosynthetic, additional; domains L_biotic_A

References: PMID 25769830